MNXR113520: 1-deoxy-11-oxopentalenate,NADH:oxygen oxidoreductase (pentalenolactone-D forming)

Reaction: pentalenolactone D + NADP(+) + H2O = H(+) + O2 + NADPH + 1-deoxy-11-oxopentalenate
Mass and charge balanced.
Compounds:
- pentalenolactone D (MNXM12598; chebi:70787), C15H19O4, charge -1, SMILES C[C@@H]1C(=O)OC[C@H]2C(C(=O)[O-])=C[C@@H]3CC(C)(C)C[C@]312
- NADP(+) (MNXM5; chebi:58349), C21H25N7O17P3, charge -3, SMILES NC(=O)C1=CC=C[N+]([C@@H]2O[C@H](COP(=O)([O-])OP(=O)([O-])OC[C@H]3O[C@@H](N4C=NC5=C4N=CN=C5N)[C@H](OP(=O)([O-])[O-])[C@@H]3O)[C@@H](O)[C@H]2O)=C1
- H2O (WATER; mnx:WATER), H2O, charge 0, SMILES [H]O[H]
- H(+) (MNXM1; mnx:PROTON), H, charge 1, SMILES [H+]
- O2 (MNXM735438; chebi:15379), O2, charge 0, SMILES O=O
- NADPH (MNXM738702; chebi:57783), C21H26N7O17P3, charge -4, SMILES NC(=O)C1=CN([C@@H]2O[C@H](COP(=O)([O-])OP(=O)([O-])OC[C@H]3O[C@@H](N4C=NC5=C4N=CN=C5N)[C@H](OP(=O)([O-])[O-])[C@@H]3O)[C@@H](O)[C@H]2O)C=CC1
- 1-deoxy-11-oxopentalenate (MNXM7994; chebi:70780), C15H19O3, charge -1, SMILES C[C@@H]1C(=O)C[C@H]2C(C(=O)[O-])=C[C@@H]3CC(C)(C)C[C@]312
EC numbers: 1.14.13.-; 1.14.13.170 (pentalenolactone D synthase)

The same reaction in each source database:
- KEGG R10154 (1-deoxy-11-oxopentalenate,NADH:oxygen oxidoreductase (pentalenolactone-D forming)): 1-Deoxy-11-oxopentalenate + NADPH + H+ + Oxygen <=> Pentalenolactone D + NADP+ + H2O
- MetaCyc RXN-12654: 1-deoxy-11-oxopentalenate + dioxygen + NADPH + H+ => pentalenolactone D + H2O + NADP+
- Rhea 34635: 1-deoxy-11-oxopentalenate + NADPH + O2 + H(+) = pentalenolactone D + NADP(+) + H2O
- ModelSEED rxn23082 (1-deoxy-11-oxopentalenate oxygenase; RXN-12654.c): NADPH + O2 + H+ + 1-deoxy-11-oxopentalenate = H2O + NADP + pentalenolactone D
- ModelSEED rxn40043 (1-deoxy-11-oxopentalenate,NADH:oxygen oxidoreductase (pentalenolactone-D forming)): NADPH + O2 + H+ + 1-Deoxy-11-oxopentalenate = H2O + NADP + Pentalenolactone D
